# (Gal)1 (GlcNAc)3
KEGG glycan G00628

## Properties
  Mass: 789.7
  Composition: (Gal)1 (GlcNAc)3

## Reactions
  UDP-N-acetyl-alpha-D-glucosamine + G00399 <=> UDP + G00628 (R12944, EC 2.4.1.386)

## Cross-references
  CCSD
  :
  3034
  18568
  18851
  20013
  25157
  32925
  37814
  39503
  40610
  46432
  47170
  GlyTouCan:
  G53480FX
  JCGGDB:
  JCGG-STR008187

## References
  Piller F et al. Biosynthesis of blood group I antigens. Identification of a UDP-GlcNAc:GlcNAc beta 1-3Gal(-R) beta 1-6(GlcNAc to Gal) N-acetylglucosaminyltransferase in hog gastric mucosa. J Biol Chem 259:13385-90 (1984) PMID:6490658
